A pathway curated in 6 organisms.

Members:
- Carbohydrate sulfotransferase 10 (EC 2.8.2.-), 4 proteins: 3-O-{beta-D-GlcA-(1->[3)-alpha-D-Xyl-(1->3)-beta-D-GlcA-(1->](n)-4)-beta-D-Xyl-(1->4)-Rib-ol-P-Rib-ol-P-3-beta-D-GalNAc-(1->3)-beta-D-GlcNAc-(1->4)-O-6-P-alpha-D-Man}-L-Thr-[protein] + 3'-phosphoadenylyl sulfate = 3-O-{O-3-S-beta-D-GlcA-(1->[3)-alpha-D-Xyl-(1->3)-beta-D-GlcA-(1->](n)-4)-beta-D-Xyl-(1->4)-Rib-ol-P-Rib-ol-P-3-beta-D-GalNAc-(1->3)-beta-D-GlcNAc-(1->4)-O-6-P-alpha-D-Man}-L-Thr-[protein] + adenosine 3',5'-bisphosphate + H(+); 17beta-estradiol 3-O-(beta-D-glucuronate) + 3'-phosphoadenylyl sulfate = 17beta-estradiol 3-O-(3-sulfo-beta-D-glucuronate) + adenosine 3',5'-bisphosphate + H(+); 17beta-estradiol 3-O-(beta-D-glucuronate) 17-sulfate + 3'-phosphoadenylyl sulfate = 17beta-estradiol 3-O-(3-sulfo-beta-D-glucuronate) 17-sulfate + adenosine 3',5'-bisphosphate + H(+); 17beta-estradiol 17-O-(beta-D-glucuronate) + 3'-phosphoadenylyl sulfate = 17beta-estradiol 17-O-(3-sulfo-beta-D-glucuronate) + adenosine 3',5'-bisphosphate + H(+); 16alpha,17beta-estriol 3-O-(beta-D-glucuronate) + 3'-phosphoadenylyl sulfate = 16alpha,17beta-estriol 3-O-(3-sulfo-beta-D-glucuronate) + adenosine 3',5'-bisphosphate + H(+); 16alpha,17beta-estriol 16-O-(beta-D-glucuronate) + 3'-phosphoadenylyl sulfate = 16alpha,17beta-estriol 16-O-(3-sulfo-beta-D-glucuronate) + adenosine 3',5'-bisphosphate + H(+); 16alpha,17beta-estriol 17-O-(beta-D-glucuronate) + 3'-phosphoadenylyl sulfate = 16alpha,17beta-estriol 17-O-(3-sulfo-beta-D-glucuronate) + adenosine 3',5'-bisphosphate + H(+); estrone 3-O-(beta-D-glucuronate) + 3'-phosphoadenylyl sulfate = estrone 3-O-(3-sulfo-beta-D-glucuronate) + adenosine 3',5'-bisphosphate + H(+); 3alpha,20alpha-dihydroxy-5beta-pregnane 3-O-(beta-D-glucuronate) + 3'-phosphoadenylyl sulfate = 3alpha,20alpha-dihydroxy-5beta-pregnane 3-O-(3-sulfo-beta-D-glucuronate) + adenosine 3',5'-bisphosphate + H(+); testosterone 17-O-(beta-D-glucuronate) + 3'-phosphoadenylyl sulfate = testosterone 17-O-(3-sulfo-beta-D-glucuronate) + adenosine 3',5'-bisphosphate + H(+); 3beta-androst-5-en-17-one 3-O-(beta-D-glucuronate) + 3'-phosphoadenylyl sulfate = 3beta-androst-5-en-17-one 3-O-(3-sulfo-beta-D-glucuronate) + adenosine 3',5'-bisphosphate + H(+); 3alpha,17alpha-dihydroxy-5beta-androstane-11-one-17beta-carboxylate 3-O-(beta-D-glucuronate) + 3'-phosphoadenylyl sulfate = 3alpha,17alpha-dihydroxy-5beta-androstane-11-one-17beta-carboxylate 3-O-(3-sulfo-beta-D-glucuronate) + adenosine 3',5'-bisphosphate + H(+); 3alpha-hydroxyetiocholan-17-one 3-O-(beta-D-glucuronate) + 3'-phosphoadenylyl sulfate = 3alpha-hydroxyetiocholan-17-one 3-O-(3-sulfo-beta-D-glucuronate) + adenosine 3',5'-bisphosphate + H(+)
- Galactose-3-O-sulfotransferase 2 (EC 2.8.2.-), 3 proteins
- Galactose-3-O-sulfotransferase 3 (EC 2.8.2.-), 3 proteins
- Carbohydrate sulfotransferase 2 (EC 2.8.2.-), 2 proteins: an N-acetyl-beta-D-glucosaminyl-(1->3)-beta-D-galactosyl-(1->4)-N-acetyl-beta-D-glucosaminyl derivative + 3'-phosphoadenylyl sulfate = a 6-O-sulfo-N-acetyl-beta-D-glucosaminyl-(1->3)-beta-D-galactosyl-(1->4)-N-acetyl-beta-D-glucosaminyl derivative + adenosine 3',5'-bisphosphate + H(+); an N(4)-{alpha-Neu5Ac-(2->6)-beta-D-Gal-(1->4)-beta-D-GlcNAc-(1->2)-alpha-D-Man-(1->3)-[beta-D-GlcNAc-(1->3)-beta-D-Gal-(1->4)-beta-D-GlcNAc-(1->3)-beta-D-Gal-(1->4)-beta-D-GlcNAc-(1->2)-alpha-D-Man-(1->6)]-beta-D-Man-(1->4)-beta-D-GlcNAc-(1->4)-beta-D-GlcNAc}-L-asparaginyl-[protein] + 3'-phosphoadenylyl sulfate = an N(4)-{alpha-Neu5Ac-(2->6)-beta-D-Gal-(1->4)-beta-D-GlcNAc-(1->2)-alpha-D-Man-(1->3)-[6-O-sulfo-beta-D-GlcNAc-(1->3)-beta-D-Gal-(1->4)-beta-D-GlcNAc-(1->3)-beta-D-Gal-(1->4)-beta-D-GlcNAc-(1->2)-alpha-D-Man-(1->6)]-beta-D-Man-(1->4)-beta-D-GlcNAc-(1->4)-beta-D-GlcNAc}-L-asparaginyl-[protein] + adenosine 3',5'-bisphosphate + H(+); N(4)-{beta-D-GlcNAc-(1->2)-alpha-D-Man-(1->3)-[beta-D-GlcNAc-(1->2)-alpha-D-Man-(1->6)]-beta-D-Man-(1->4)-beta-D-GlcNAc-(1->4)-beta-D-GlcNAc}-L-asparaginyl-[protein] + 3'-phosphoadenylyl sulfate = an N(4)-{6-O-sulfo-beta-D-GlcNAc-(1->2)-alpha-D-Man-(1->3)-[beta-D-GlcNAc-(1->2)-alpha-D-Man-(1->6)]-beta-D-Man-(1->4)-beta-D-GlcNAc-(1->4)-beta-D-GlcNAc}-L--asparaginyl-[protein] + adenosine 3',5'-bisphosphate + H(+); a 3-O-{beta-D-galactosyl-(1->3)-[N-acetyl-beta-D-glucosaminyl-(1->6)]-N-acetyl-alpha-D-galactosaminyl}-L-threonyl-[protein] + 3'-phosphoadenylyl sulfate = 3-O-{beta-D-galactosyl-(1->3)-[6-O-sulfo-N-acetyl-beta-D-glucosaminyl-(1->6)]-N-acetyl-alpha-D-galactosaminyl}-L-threonyl-[protein] + adenosine 3',5'-bisphosphate + H(+); 3-O-{beta-D-galactosyl-(1->3)-[N-acetyl-beta-D-glucosaminyl-(1->6)]-N-acetyl-alpha-D-galactosaminyl}-L-seryl-[protein] + 3'-phosphoadenylyl sulfate = 3-O-{beta-D-galactosyl-(1->3)-[6-O-sulfo-N-acetyl-beta-D-glucosaminyl-(1->6)]-N-acetyl-alpha-D-galactosaminyl}-L-seryl-[protein] + adenosine 3',5'-bisphosphate + H(+); 3-O-{N-acetyl-beta-D-glucosaminyl-(1->3)-beta-D-galactosyl-(1->3)-N-acetyl-alpha-D-galactosaminyl}-L-threonyl-[protein] + 3'-phosphoadenylyl sulfate = 3-O-{6-O-sulfo-N-acetyl-beta-D-glucosaminyl-(1->3)-beta-D-galactosyl-(1->3)-N-acetyl-alpha-D-galactosaminyl}-L-threonyl-[protein] + adenosine 3',5'-bisphosphate + H(+); a 3-O-{N-acetyl-beta-D-glucosaminyl-(1->3)-beta-D-galactosyl-(1->3)-N-acetyl-alpha-D-galactosaminyl}-L-seryl-[protein] + 3'-phosphoadenylyl sulfate = a 3-O-{6-O-sulfo-N-acetyl-beta-D-glucosaminyl-(1->3)-beta-D-galactosyl-(1->3)-N-acetyl-alpha-D-galactosaminyl}-L-seryl-[protein] + adenosine 3',5'-bisphosphate + H(+)
- Carbohydrate sulfotransferase 4 (EC 2.8.2.-), 2 proteins: 3-O-{N-acetyl-beta-D-glucosaminyl-(1->3)-beta-D-galactosyl-(1->3)-N-acetyl-alpha-D-galactosaminyl}-L-threonyl-[protein] + 3'-phosphoadenylyl sulfate = 3-O-{6-O-sulfo-N-acetyl-beta-D-glucosaminyl-(1->3)-beta-D-galactosyl-(1->3)-N-acetyl-alpha-D-galactosaminyl}-L-threonyl-[protein] + adenosine 3',5'-bisphosphate + H(+); a 3-O-{N-acetyl-beta-D-glucosaminyl-(1->3)-beta-D-galactosyl-(1->3)-N-acetyl-alpha-D-galactosaminyl}-L-seryl-[protein] + 3'-phosphoadenylyl sulfate = a 3-O-{6-O-sulfo-N-acetyl-beta-D-glucosaminyl-(1->3)-beta-D-galactosyl-(1->3)-N-acetyl-alpha-D-galactosaminyl}-L-seryl-[protein] + adenosine 3',5'-bisphosphate + H(+); a 3-O-{beta-D-galactosyl-(1->3)-[N-acetyl-beta-D-glucosaminyl-(1->6)]-N-acetyl-alpha-D-galactosaminyl}-L-threonyl-[protein] + 3'-phosphoadenylyl sulfate = 3-O-{beta-D-galactosyl-(1->3)-[6-O-sulfo-N-acetyl-beta-D-glucosaminyl-(1->6)]-N-acetyl-alpha-D-galactosaminyl}-L-threonyl-[protein] + adenosine 3',5'-bisphosphate + H(+); 3-O-{beta-D-galactosyl-(1->3)-[N-acetyl-beta-D-glucosaminyl-(1->6)]-N-acetyl-alpha-D-galactosaminyl}-L-seryl-[protein] + 3'-phosphoadenylyl sulfate = 3-O-{beta-D-galactosyl-(1->3)-[6-O-sulfo-N-acetyl-beta-D-glucosaminyl-(1->6)]-N-acetyl-alpha-D-galactosaminyl}-L-seryl-[protein] + adenosine 3',5'-bisphosphate + H(+)
- Carbohydrate sulfotransferase 9 (EC 2.8.2.-), 2 proteins
- Galactose-3-O-sulfotransferase 4 (EC 2.8.2.-), 2 proteins
- Carbohydrate sulfotransferase 8 (EC 2.8.2.-), 1 protein

Pathway: carbohydrate sulfation (protein modification).
